S-adenosyl-3-(methylsulfanyl)propylamine:norspermidine 3-aminopropyltransferase
KEGG reaction R11088

## Equation
S-Adenosylmethioninamine + Norspermidine <=> 5'-Methylthioadenosine + Norspermine + H+

## Compounds
* H+ (C00080, H)
* 5'-Methylthioadenosine (C00170, C11H15N5O3S)
* S-Adenosylmethioninamine (C01137, C14H23N6O3S)
* Norspermidine (C03375, C6H17N3)
* Norspermine (C21004, C9H24N4)

## Substrate-product pairs
* 5'-Methylthioadenosine / S-Adenosylmethioninamine (RC00021)
* Norspermidine / Norspermine (RC00053)

## Enzymes
* norspermine synthase (EC 2.5.1.126)
